Curated chemical-gene interactions, Comparative Toxicogenomics Database
Organism: Bos taurus

Effects on cell and tissue processes:
- the compound inhibits the reaction [Cyclosporine results in decreased cellular respiration], in Aorta, Endothelial Cells, Cells, Cultured (PMID 20106845)
- the compound inhibits the reaction [Cyclosporine affects regulation of mitochondrial membrane potential], in Aorta, Endothelial Cells, Cells, Cultured (PMID 20106845)
- the compound inhibits the reaction [Cyclosporine results in increased superoxide anion generation], in Aorta, Endothelial Cells, Cells, Cultured, Mitochondria (PMID 20106845)

Compound: Carbonyl Cyanide p-Trifluoromethoxyphenylhydrazone (MeSH D002259)
